MNXR196793: delphinidin 3-O-glucoside 7-O-glucosyltransferase

Reaction: delphinidin 3-O-beta-D-glucoside (MNXM1368204) + 1-O-[(E)-feruloyl]-beta-D-glucose (MNXM13920) = Delphinidin 3,7-di-O-beta-D-glucoside (MNXM1368805) + (E)-ferulate (MNXM573)
Mass and charge balanced.
Compounds:
- delphinidin 3-O-beta-D-glucoside (MNXM1368204; chebi:144776), C21H20O12, charge 0, SMILES [O-]C1=C2C=C(O[C@@H]3O[C@H](CO)[C@@H](O)[C@H](O)[C@H]3O)C(C3=CC(O)=C(O)C(O)=C3)=[O+]C2=CC(O)=C1
- 1-O-[(E)-feruloyl]-beta-D-glucose (MNXM13920; chebi:81321), C16H20O9, charge 0, SMILES COC1=CC(/C=C/C(=O)O[C@@H]2O[C@H](CO)[C@@H](O)[C@H](O)[C@H]2O)=CC=C1O
- Delphinidin 3,7-di-O-beta-D-glucoside (MNXM1368805; chebi:138864), C27H31O17, charge 1, SMILES OC[C@H]1O[C@@H](OC2=CC(O)=C3C=C(O[C@@H]4O[C@H](CO)[C@@H](O)[C@H](O)[C@H]4O)C(C4=CC(O)=C(O)C(O)=C4)=[O+]C3=C2)[C@H](O)[C@@H](O)[C@@H]1O
- (E)-ferulate (MNXM573; chebi:29749), C10H9O4, charge -1, SMILES COC1=CC(/C=C/C(=O)[O-])=CC=C1O
EC numbers: 2.4.1.300 (cyanidin 3-O-glucoside 7-O-glucosyltransferase (acyl-glucose))

The same reaction in each source database:
- MetaCyc RXN-14448 (delphinidin 3-O-glucoside 7-O-glucosyltransferase): delphinidin-3-O-beta-D-glucoside + 1-O-feruloyl-beta-D-glucose => delphinidin 3,7-di O-beta-D-glucoside + ferulate
